2-deoxy-D-ribose 1-phosphate degradation in Macrococcoides caseolyticum (strain JCSC5402) (Macrococcus caseolyticus)

Class: Carbohydrate degradation

Sub-pathway: D-glyceraldehyde 3-phosphate and acetaldehyde from 2-deoxy-alpha-D-ribose 1-phosphate
Step 1 of 2: Phosphopentomutase, gene deoB (MCCL_1794), UniProt B9E8I3, EC 5.4.2.7
  2-deoxy-alpha-D-ribose 1-phosphate = 2-deoxy-D-ribose 5-phosphate [RHEA:27658]
  alpha-D-ribose 1-phosphate = D-ribose 5-phosphate [RHEA:18793]
  Cofactors: Mn(2+)
  Location: Cytoplasm
  Evidence for the pathway: by sequence model
Step 2 of 2: Deoxyribose-phosphate aldolase, gene deoC (MCCL_1796), UniProt B9E8I5, EC 4.1.2.4
  2-deoxy-D-ribose 5-phosphate = D-glyceraldehyde 3-phosphate + acetaldehyde [RHEA:12821]
  Location: Cytoplasm
  Evidence for the pathway: by sequence model
